Reaction: androstenedione,NADPH---hemoprotein reductase:oxygen oxidoreductase (7alpha-hydroxylating)
KEGG reaction R01842

Equation:
Androstenedione + [Reduced NADPH---hemoprotein reductase] + Oxygen <=> 7alpha-Hydroxyandrost-4-ene-3,17-dione + [Oxidized NADPH---hemoprotein reductase] + H2O

Compounds:
  H2O (C00001, H2O)
  Oxygen (C00007, O2)
  Androstenedione (C00280, C19H26O2)
  [Reduced NADPH---hemoprotein reductase] (C03024)
  [Oxidized NADPH---hemoprotein reductase] (C03161)
  7alpha-Hydroxyandrost-4-ene-3,17-dione (C05296, C19H26O3)

Substrate-product pairs:
  Androstenedione / 7alpha-Hydroxyandrost-4-ene-3,17-dione (RC00661)

Pathways:
  Steroid hormone biosynthesis (map00140)

Enzymes:
  unspecific monooxygenase (EC 1.14.14.1)

Comment:
  CYP2A1
